NUDT2 (Homo sapiens): relations recorded in Recon X
These relations were computed from reaction records, so a cited paper may support only one of the underlying steps.

NUDT2 catalyses a step that precedes the step catalysed by AACS [PMID 7767787, 9479504, 12623130]; ACSL1 [PMID 7767787, 9479504, 15292367]; ACSL3 [PMID 7767787, 9479504, 15292367]; ACSL4 [PMID 7767787, 9479504, 15292367]; ADCY1 [PMID 1427768, 7767787, 7860067, 7959689, 8076676, 9479504 and 9 more]; ADCY10 [PMID 1427768, 7767787, 7860067, 7959689, 8076676, 9479504 and 9 more]; ADCY3 [PMID 1427768, 7767787, 7860067, 7959689, 8076676, 9479504 and 9 more]; ADCY4 [PMID 1427768, 7767787, 7860067, 7959689, 8076676, 9479504 and 9 more]; ADCY5 [PMID 1427768, 7767787, 7860067, 7959689, 8076676, 9479504 and 9 more]; ADCY6 [PMID 1427768, 7767787, 7860067, 7959689, 8076676, 9479504 and 9 more]; ADCY7 [PMID 1427768, 7767787, 7860067, 7959689, 8076676, 9479504 and 9 more]; ADCY9 [PMID 1427768, 7767787, 7860067, 7959689, 8076676, 9479504 and 9 more]; AK1 [PMID 7767787, 9479504]; AK5 [PMID 7767787, 9434148, 9479504]; AK7 [PMID 7767787, 9479504]; ALDH1A3 [PMID 7767787, 9479504, 11579996, 11946484]; ALDH3A1 [PMID 7767787, 9479504, 11579996, 11946484]; ALDH3B1 [PMID 7767787, 9479504, 11579996, 11946484]; ALDH3B2 [PMID 7767787, 9479504, 11579996, 11946484]; AMPD1 [PMID 1400401, 2345176, 7767787, 9479504]; AMPD2 [PMID 1400401, 2345176, 7767787, 9479504]; AMPD3 [PMID 1400401, 2345176, 7767787, 9479504]; ATP6V0A1 [PMID 7767787, 9479504, 10224039, 12628346]; ATP6V0A2 [PMID 7767787, 9479504, 10224039, 12628346]; ATP6V0A4 [PMID 7767787, 9479504, 10224039, 12628346].
NUDT2 catalyses a step that precedes the step catalysed by ATP6V0B [PMID 7767787, 9479504, 10224039, 12628346]; ATP6V0C [PMID 7767787, 9479504, 10224039, 12628346]; ATP6V0D1 [PMID 7767787, 9479504, 10224039, 12628346]; ATP6V0D2 [PMID 7767787, 9479504, 10224039, 12628346]; ATP6V0E1 [PMID 7767787, 9479504, 10224039, 12628346]; ATP6V1A [PMID 7767787, 9479504, 10224039, 12628346]; ATP6V1B1 [PMID 7767787, 9479504, 10224039, 12628346]; ATP6V1B2 [PMID 7767787, 9479504, 10224039, 12628346]; ATP6V1C1 [PMID 7767787, 9479504, 10224039, 12628346]; ATP6V1C2 [PMID 7767787, 9479504, 10224039, 12628346]; ATP6V1D [PMID 7767787, 9479504, 10224039, 12628346]; ATP6V1E1 [PMID 7767787, 9479504, 10224039, 12628346]; ATP6V1E2 [PMID 7767787, 9479504, 10224039, 12628346]; ATP6V1F [PMID 7767787, 9479504, 10224039, 12628346]; ATP6V1G1 [PMID 7767787, 9479504, 10224039, 12628346]; ATP6V1G2 [PMID 7767787, 9479504, 10224039, 12628346]; ATP6V1G3 [PMID 7767787, 9479504, 10224039, 12628346]; ATP6V1H [PMID 7767787, 9479504, 10224039, 12628346]; BAAT [PMID 7767787, 9479504, 11980911]; FASN [PMID 7767787, 9479504, 9759482, 14598172, 18406340]; GPD2 [PMID 1924964, 2009071, 2884217, 7341659, 7767787, 9479504 and 1 more]; LEFTY1 [PMID 438652, 6173037, 7767787, 9479504, 10749848, 10884298 and 1 more]; NADK [PMID 7767787, 9479504]; NME1 [PMID 7767787, 9479504]; NME2 [PMID 7767787, 9479504].
NUDT2 catalyses a step that precedes the step catalysed by NME3 [PMID 7767787, 9479504]; NME6 [PMID 7767787, 9479504]; NT5C2 [PMID 7767787, 9479504, 10766785, 11133996]; OXSM [PMID 7767787, 9479504, 9759482, 14598172, 18406340]; PRPS1 [PMID 7767787, 9479504]; PRPS2 [PMID 7767787, 9479504]; PYCR1 [PMID 438652, 6173037, 7767787, 9479504, 10749848, 10884298 and 1 more]; PYCR2 [PMID 438652, 6173037, 7767787, 9479504, 10749848, 10884298 and 1 more]; PYCR3 [PMID 438652, 6173037, 7767787, 9479504, 10749848, 10884298 and 1 more]; SGPL1 [PMID 1459, 7767787, 8132483, 9479504, 14598172, 18406340]; SLC27A2 [PMID 7767787, 9479504]; TCIRG1 [PMID 7767787, 9479504, 10224039, 12628346].
NUDT2 controls consumption of P(1),P(4)-bis(5'-adenosyl) tetraphosphate(4-) [PMID 7767787, 9479504].
NUDT2 controls production of ATP(4-) [PMID 7767787, 9479504]; adenosine 5'-monophosphate [PMID 7767787, 9479504].